MNXR199025: reaction in the MetaNetX namespace

Reaction: cucurbitacin I (MNXM1369685) = 11-Carbonyl-2beta,20beta-dihydroxycucurbitadienol (MNXM1556134)
Not balanced or not checked.
Compounds:
- cucurbitacin I (MNXM1369685; chebi:3947), C30H42O7, charge 0, SMILES CC(C)(O)/C=C/C(=O)[C@](C)(O)[C@H]1[C@H](O)C[C@@]2(C)[C@@H]3CC=C4[C@@H](C=C(O)C(=O)C4(C)C)[C@]3(C)C(=O)C[C@]12C
- 11-Carbonyl-2beta,20beta-dihydroxycucurbitadienol (MNXM1556134; keggC:C22437), C30H48O4, charge 0, SMILES CC(C)=CCC[C@](C)(O)[C@H]1CC[C@@]2(C)[C@@H]3CC=C4[C@@H](C[C@H](O)[C@H](O)C4(C)C)[C@]3(C)C(=O)C[C@]12C

The same reaction in each source database:
- KEGG R12836: 11-Carbonyl-2beta,20beta-dihydroxycucurbitadienol <=> Cucurbitacin I
- MetaCyc RXN-23696: 2beta,20beta-dihydroxy-11-oxocucurbitadienol => cucurbitacin I
